RCN3 (reticulocalbin 3, EF-hand calcium binding domain)
Signalling relations curated in SPIKE. Organism: Homo sapiens.

Interacts with: HID1 (IP) [PMID 16189514]; KLHL42 (IP) [PMID 16713569]; SUFU (IP) [PMID 16189514]; PRUNE2 (Y2H) [PMID 16189514, 17145710]